PLXNA2 (plexin A2)
Signalling relations curated in SPIKE. Organism: Homo sapiens.

Interacts with: DAB2IP (Y2H) [PMID 12421765]; DHX37 (Y2H) [PMID 17145710]; CEMIP (Y2H) [PMID 17145710]; FNBP4 (Y2H) [PMID 12421765, 17145710]; PDCD6IP (Y2H) [PMID 17145710]; UBAP2L (IP) [PMID 12421765, 16713569]